Isothiuronium
Homo sapiens, Comparative Toxicogenomics Database, MeSH D007550

Isothiuronium analog results in decreased expression of mRNA:
- PMEL, TYR, TYRP1 (PMID 8043013)
